cyclic electron flow

Organism: Arabidopsis thaliana
Source: AraCyc PMN 17

Identifier: PWY-8270
Pathway class: Electron Transfer; Photosynthesis

Summary:
The aerobic photosynthesis pathway generates two main products: proton motive force (which is translated to ATP production by ATP synthase) and NADPH. When the ATP supply drops and the level of NADPH rises, plant chloroplasts and cyanobacteria can shift to an alternative pathway that bypasses photosystem II, called "cyclic electron flow". In this pathway the electrons generated by photosystem I are transferred to ferredoxin, just like they are in regular photosynthesis. However, instead of transferring those electrons to EC 1.18.1.2, which results in NADPH production, the ferredoxin transfers the electrons to the NDH-1 complex, which returns them to the plastoquinone pool. Plastoquinol delivers the elelctrons to EC 7.1.1.6 (known better as the cytochrome b6f complex), which generates proton motive force due to the Q-cycle and transfers the electrons to plastocyanin. Plastocyanin delivers the electron back to photosystem I, closing the cycle. The truncated cycle bypasses NADPH production, but generates ATP due to the proton motive force generated by EC 7.1.1.6.

Reactions in order:
1. a plastoquinol + 2 oxidized plastocyanin [in] + 2 H+ [out] => a plastoquinone + 4 H+ [in] + 2 reduced plastocyanin [in] (EC 7.1.1.6; PLASTOQUINOL--PLASTOCYANIN-REDUCTASE-RXN)
   enzyme: plastoquinol--plastocyanin reductase, encoded by AT4G03280, ATCG00720
   follows step 3
2. hν [cytosol] + a reduced plastocyanin [in] + an oxidized ferredoxin [iron-sulfur] cluster [out] => an oxidized plastocyanin [in] + a reduced ferredoxin [iron-sulfur] cluster [out] (EC 1.97.1.12; RXN-15479)
   enzyme: PsaD, encoded by PsaD-1 (AT4G02770); located in chloroplast; evidence: PMID 11687207, 14996217. Note: PSI-D interacts strongly with and plays an important function in the docking of ferredoxin. PSI-D binds tightly to PSI-C in plant PSI [PMID 11687207]. The Arabidopsis genome has two PsaD genes, PsaD-1 (AT4G02770) and PsaD-2 (AT1G03130) [PMID 14996217].
   enzyme: Photosystem I P700 chlorophyll a apoprotein A2, encoded by psaB (ATCG00340); located in chloroplast. Note: forms dimer with PsaA.
   enzyme: photosystem I, encoded by psaC (ATCG01060), AT4G12800, psaE2 (AT2G20260.1)
   enzyme: Photosystem I reaction center subunit III, encoded by PsaF (AT1G31330); located in chloroplast; evidence: PMID 10900198. Note: essential for photoautotrophic growth and antenna function.
   enzyme: Photosystem I reaction center subunit psaK, encoded by PsaK (AT1G30380); located in chloroplast; evidence: PMID 10818090. Note: involved in the interaction between light harvesting complex and reaction center in PSI
   enzyme: PSI-G subunit, encoded by PsaG (AT1G55670); evidence: PMID 11707465. Note: possibly a negative regulator of the photosystem I.
   enzyme: PSI-O, encoded by PsaO (AT1G08380); evidence: PMID 11801243
   enzyme: Photosystem I P700 chlorophyll a apoprotein A1, encoded by psaA (ATCG00350); located in chloroplast. Note: forms dimer with PsaB.
   enzyme: Photosystem I reaction center subunit N, encoded by PsaN (AT5G64040); located in chloroplast; evidence: PMID 10230065. Note: electron transfer from plasto cyanin to P700 was reduced in plants lacking PSI-N.
   enzyme: Photosystem I reaction center subunit VI-1, encoded by PsaH1 (AT3G16140); located in chloroplast; evidence: PMID 10196152. Note: PSI-H is essential for efficient electron transfer. It stabilizes the PSI complex. The Arabidopsis genome has two PsaH genes, PsaH1 (AT3G16140) and AT1G52230 (AT1G52230).
3. a reduced ferredoxin [iron-sulfur] cluster + H+ + a plastoquinone => H+ + an oxidized ferredoxin [iron-sulfur] cluster + a plastoquinol (EC 7.1.1.10; RXN-22408)
   enzyme: NAD(P)H-quinone oxidoreductase subunit J, chloroplastic, encoded by ATCG00420
   enzyme: NAD(P)H-quinone oxidoreductase subunit H, chloroplastic, encoded by ATCG01110
   enzyme: ferredoxin--quinone oxidoreductase (H(+)-translocating), encoded by AT1G70760, ATCG01100, AT4G23890, ATCG00430, AT4G37925, AT5G58260
   enzyme: NAD(P)H-quinone oxidoreductase subunit 4L, chloroplastic, encoded by ATCG01070
   enzyme: NAD(P)H-quinone oxidoreductase subunit 6, chloroplastic, encoded by ATCG01080
   enzyme: NAD(P)H-quinone oxidoreductase subunit I, chloroplastic, encoded by ATCG01090
   enzyme: NAD(P)H-quinone oxidoreductase subunit 3, chloroplastic, encoded by ATCG00440

Genes (26): PETC, petB, PSAD-1, psaB, psaC, PSAL, PSAF, PSAE-2, PSAK, PSAG, PSAO, psaA, PSAN, PSAH-1, ndhJ, ndhH, NdhL, ndhA, ndhE, NdhS, ndhK, ndhG, NdhM, NdhN, ndhI, ndhC
